IMP biosynthesis via de novo pathway in Streptomyces coelicolor (strain ATCC BAA-471 / A3(2) / M145)

Class: Purine metabolism

Sub-pathway: 5-amino-1-(5-phospho-D-ribosyl)imidazole from N(2)-formyl-N(1)-(5-phospho-D-ribosyl)glycinamide
Step 1 of 2: Phosphoribosylformylglycinamidine synthase subunit PurL, gene purL (SCO4079), UniProt Q9RKK5, EC 6.3.5.3
  N(2)-formyl-N(1)-(5-phospho-beta-D-ribosyl)glycinamide + L-glutamine + ATP + H2O = 2-formamido-N(1)-(5-O-phospho-beta-D-ribosyl)acetamidine + L-glutamate + ADP + phosphate + H(+) [RHEA:17129]
  Location: Cytoplasm
  Evidence for the pathway: by sequence model
Step 1 of 2: Phosphoribosylformylglycinamidine synthase subunit PurQ, gene purQ (SCO4078), UniProt Q9RKK6, EC 6.3.5.3, 3.5.1.2
  N(2)-formyl-N(1)-(5-phospho-beta-D-ribosyl)glycinamide + L-glutamine + ATP + H2O = 2-formamido-N(1)-(5-O-phospho-beta-D-ribosyl)acetamidine + L-glutamate + ADP + phosphate + H(+) [RHEA:17129]
  L-glutamine + H2O = L-glutamate + NH4(+) [RHEA:15889]
  Location: Cytoplasm
  Evidence for the pathway: by sequence model

Sub-pathway: 5-amino-1-(5-phospho-D-ribosyl)imidazole-4-carboxamide from 5-amino-1-(5-phospho-D-ribosyl)imidazole-4-carboxylate
Step 1 of 2: Phosphoribosylaminoimidazole-succinocarboxamide synthase, gene purC (SCO4071), UniProt Q9RKL1, EC 6.3.2.6
  5-amino-1-(5-phospho-D-ribosyl)imidazole-4-carboxylate + L-aspartate + ATP = (2S)-2-[5-amino-1-(5-phospho-beta-D-ribosyl)imidazole-4-carboxamido]succinate + ADP + phosphate + 2 H(+) [RHEA:22628]
  Evidence for the pathway: by sequence model

Sub-pathway: 5-formamido-1-(5-phospho-D-ribosyl)imidazole-4-carboxamide from 5-amino-1-(5-phospho-D-ribosyl)imidazole-4-carboxamide (10-formyl THF route)
Step 1 of 1: Bifunctional purine biosynthesis protein PurH, gene purH (SCO4814), UniProt Q9KY50, EC 2.1.2.3, 3.5.4.10
  (6R)-10-formyltetrahydrofolate + 5-amino-1-(5-phospho-beta-D-ribosyl)imidazole-4-carboxamide = 5-formamido-1-(5-phospho-D-ribosyl)imidazole-4-carboxamide + (6S)-5,6,7,8-tetrahydrofolate [RHEA:22192]
  IMP + H2O = 5-formamido-1-(5-phospho-D-ribosyl)imidazole-4-carboxamide [RHEA:18445]
  Evidence for the pathway: by sequence model

Sub-pathway: IMP from 5-formamido-1-(5-phospho-D-ribosyl)imidazole-4-carboxamide
Step 1 of 1: Bifunctional purine biosynthesis protein PurH, gene purH (SCO4814), UniProt Q9KY50, EC 2.1.2.3, 3.5.4.10
  (6R)-10-formyltetrahydrofolate + 5-amino-1-(5-phospho-beta-D-ribosyl)imidazole-4-carboxamide = 5-formamido-1-(5-phospho-D-ribosyl)imidazole-4-carboxamide + (6S)-5,6,7,8-tetrahydrofolate [RHEA:22192]
  IMP + H2O = 5-formamido-1-(5-phospho-D-ribosyl)imidazole-4-carboxamide [RHEA:18445]
  Evidence for the pathway: by sequence model

Sub-pathway: N(1)-(5-phospho-D-ribosyl)glycinamide from 5-phospho-alpha-D-ribose 1-diphosphate
Step 2 of 2: Phosphoribosylamine--glycine ligase, gene purD (SCO4068), UniProt Q9RKL4, EC 6.3.4.13
  5-phospho-beta-D-ribosylamine + glycine + ATP = N(1)-(5-phospho-beta-D-ribosyl)glycinamide + ADP + phosphate + H(+) [RHEA:17453]
  Cofactors: Mg(2+), Mn(2+)
  Evidence for the pathway: by sequence model
